Reaction: butanoyl-CoA + CO2 = H(+) + (2R)-ethylmalonyl-CoA
Mass and charge balanced.
Compounds:
- butanoyl-CoA (MNXM1104300; chebi:57371), C25H38N7O17P3S, charge -4, SMILES CCCC(=O)SCCNC(=O)CCNC(=O)[C@H](O)C(C)(C)COP(=O)([O-])OP(=O)([O-])OC[C@H]1O[C@@H](N2C=NC3=C2N=CN=C3N)[C@H](O)[C@@H]1OP(=O)([O-])[O-]
- CO2 (MNXM13; chebi:16526), CO2, charge 0, SMILES O=C=O
- H(+) (MNXM1; mnx:PROTON), H, charge 1, SMILES [H+]
- (2R)-ethylmalonyl-CoA (MNXM91032; chebi:85316), C26H37N7O19P3S, charge -5, SMILES CC[C@H](C(=O)[O-])C(=O)SCCNC(=O)CCNC(=O)[C@H](O)C(C)(C)COP(=O)([O-])OP(=O)([O-])OC[C@H]1O[C@@H](N2C=NC3=C2N=CN=C3N)[C@H](O)[C@@H]1OP(=O)([O-])[O-]

The same reaction in each source database:
- Rhea: (2R)-ethylmalonyl-CoA + H(+) = butanoyl-CoA + CO2

Names: ethylmalonyl-CoA decarboxylase
EC numbers: 4.1.1.94 (ethylmalonyl-CoA decarboxylase)
Source identifiers: Rhea 59540
MetaNetX MNXR171329
